Curated chemical-gene interactions, Comparative Toxicogenomics Database
Organism: organism not stated

Interactions in context:
- CYP3A4 protein results in increased chemical synthesis of the compound (PMID 17207564)

Compound: 2-chloro-N-(2,6-diethylphenyl)acetamide (MeSH C093872)
